# AT5G10410, ENTH/ANTH/VHS superfamily protein (Arabidopsis thaliana)

Lipid-related gene in the LIPID MAPS Proteome Database (LMP011187). Gene ID 830905. UniProt Q8H0W9.

Synonyms: F12B17.240; F12B17_240
Alternate names: ENTH/ANTH/VHS superfamily protein
Similarity: Contains 1 ENTH (epsin N-terminal homology) domain. {ECO:0000255 PROSITE-ProRule:PRU00243}.
Subcellular Location: Membrane, clathrin-coated pit {ECO:0000250}. Golgi apparatus {ECO:0000250}. Cytoplasmic vesicle, clathrin- coated vesicle {ECO:0000250}. Note=Colocalized with clathrin in the Golgi area. {ECO:0000250}.
GO function: phospholipid binding (IEA)
GO process: endocytosis (IEA)
GO component: coated pit (IEA); cytoplasmic vesicle (IEA); Golgi apparatus (IEA)
Domains: AP180 N-terminal homology (ANTH) domain; ENTH_VHS; Epsin-like_N